MNXR131781: glycerophosphocholine phosphodiesterase

Reaction: sn-glycero-3-phospho-(1'-rac-glycerol) + H2O = H(+) + glycerol 1-phosphate + glycerol
Mass and charge balanced.
EC numbers: 3.1.4.2 (glycerophosphocholine phosphodiesterase)

The same reaction in each source database:
- SABIO-RK 13140: H2O + Glycerophosphoglycerol = Glycerol + Glycerol 3-phosphate
